(Fruf)4 (Glc)1
KEGG glycan G12295

Properties
  Mass: 828.7
  Composition: (Fruf)4 (Glc)1

Cross-references
  CCSD
  GlyTouCan: G27023VK
